Organism: Homo sapiens
Source: HPMR, functional category of intercellular communication
Parent category: receptor

Members (3):
GPR50, MTNR1A, MTNR1B

Category: melatonin 7tm a